MNXR164641: alkyl sulfatase

Reaction: butanal + CO2 + H(+) + succinate + sulfate = 2-oxoglutarate + O2 + butyl sulfate
Mass and charge balanced.
Compounds:
- butanal (MNXM1017; chebi:15743), C4H8O, charge 0, SMILES CCCC=O
- CO2 (MNXM13; chebi:16526), CO2, charge 0, SMILES O=C=O
- H(+) (MNXM1; mnx:PROTON), H, charge 1, SMILES [H+]
- succinate (MNXM25; chebi:30031), C4H4O4, charge -2, SMILES O=C([O-])CCC(=O)[O-]
- sulfate (MNXM58; chebi:16189), O4S, charge -2, SMILES O=S(=O)([O-])[O-]
- 2-oxoglutarate (MNXM1368744; chebi:16810), C5H4O5, charge -2, SMILES O=C([O-])CCC(=O)C(=O)[O-]
- O2 (MNXM735438; chebi:15379), O2, charge 0, SMILES O=O
- butyl sulfate (MNXM819221; chebi:157686), C4H9O4S, charge -1, SMILES CCCCOS(=O)(=O)[O-]
EC numbers: 1.14.11.77 (alkyl sulfatase)

The same reaction in each source database:
- MetaCyc RXN-20180: butyl sulfate + dioxygen + 2-oxoglutarate => 1-butanal + succinate + CO2 + sulfate + H+
- Rhea 65720: butyl sulfate + 2-oxoglutarate + O2 = butanal + sulfate + succinate + CO2 + H(+)
